A KEGG ortholog group

[Functional classification]
KEGG Orthology (KO) > Brite Hierarchies > Protein families: genetic information processing > Ribosome biogenesis
Enzymes > 5. Isomerases > 5.6  Isomerases altering macromolecular conformation > 5.6.2  Enzymes altering nucleic acid conformation > 5.6.2.7  DEAD-box RNA helicase
Ribosome biogenesis > Eukaryotic type > Pre-60S particles > Helicases

Name of this ortholog: ATP-dependent RNA helicase DDX54/DBP10
KEGG ortholog K14808
Symbol: DDX54, DBP10
EC: 5.6.2.7

[Genes in model organisms]
Homo sapiens (human): DDX54
Mus musculus (house mouse): Ddx54
Drosophila melanogaster (fruit fly): CG32344
Caenorhabditis elegans (nematode): Y94H6A.5
Saccharomyces cerevisiae (budding yeast): DBP10
Arabidopsis thaliana (thale cress): AT1G77030
Rattus norvegicus (rat): Ddx54
Danio rerio (zebrafish): ddx54
Schizosaccharomyces pombe (fission yeast): dbp10
Oryza sativa japonica (Japanese rice): OsJ_27320

[Cross-references]
COG: COG0513
GO: 0003724

[References]
Bernstein KA et al. Comprehensive mutational analysis of yeast DEXD/H box RNA helicases involved in large ribosomal subunit biogenesis. Mol Cell Biol 26:1195-208 (2006) doi:10.1128/MCB.26.4.1195-1208.2006
Rajendran RR et al. Regulation of nuclear receptor transcriptional activity by a novel DEAD box RNA helicase (DP97). J Biol Chem 278:4628-38 (2003) doi:10.1074/jbc.M210066200
